A biochemical reaction

Equation
Naringenin <=> Naringenin chalcone

Compounds
* Naringenin (C00509, C15H12O5)
* Naringenin chalcone (C06561, C15H12O5)

Substrate-product pairs
* Naringenin / Naringenin chalcone (RC00718)

Pathways
* Flavonoid biosynthesis (map00941)
* Metabolic pathways (map01100)
* Biosynthesis of secondary metabolites (map01110)

Modules
* Flavanone biosynthesis, phenylalanine => naringenin (M00137)

This reaction is flavanone lyase (decyclizing).
KEGG reaction R02446

Enzymes
* chalcone isomerase (EC 5.5.1.6)

Orthologs
* chalcone isomerase (K01859): Arabidopsis TT5, CHIL, AT5G66220

Comment
* chalcone isomerase
